MNXR155805: reaction in the MetaNetX namespace

Reaction: 2-Demethylmenaquinone4 + diphosphate + CO2 = 1,4-dihydroxy-2-naphthoate + (2E,6E,10E)-geranylgeranyl diphosphate
Not balanced or not checked.

The same reaction in each source database:
- BiGG DHNATT: CO2 CO2 + Diphosphate + 2-Demethylmenaquinone4 = 1,4-Dihydroxy-2-naphthoate + H+ + Geranylgeranyl diphosphate C20H33O7P2
